NAD de novo biosynthesis IV (anaerobic) (MetaCyc pathway; reactions matched in BKMS-react)

1. ATP + deamido-NAD+ + L-glutamine + H2O = AMP + diphosphate + NAD+ + L-glutamate
   enzyme: NAD+ synthase (EC 6.3.1.5) [Escherichia coli K-12 nadE; Bacillus subtilis subsp. subtilis str. 168 nadE]; NAD+ synthase (glutamine-hydrolysing) (EC 6.3.5.1) [Homo sapiens NADSYN1; Mus musculus Nadsyn1; Saccharomyces cerevisiae S288C QNS1; Arabidopsis thaliana At1g55090]
   note: natural substrates, nucleotide
   ids: KEGG R00257; MetaCyc NAD-SYNTH-GLN-RXN; BRENDA BR147
2. beta-nicotinate D-ribonucleotide + diphosphate + CO2 = pyridine-2,3-dicarboxylate + 5-phospho-alpha-D-ribose 1-diphosphate
   enzyme: nicotinate-nucleotide diphosphorylase (carboxylating) (EC 2.4.2.19) [Homo sapiens QPRT; Mus musculus Qprt; Saccharomyces cerevisiae S288C BNA6; Escherichia coli K-12 nadC; Arabidopsis thaliana QPT; Bacillus subtilis subsp. subtilis str. 168 nadC]
   note: natural substrates
   ids: KEGG R03348; MetaCyc QUINOPRIBOTRANS-RXN; SABIO-RK 3155; BRENDA BR47506
3. ATP + beta-nicotinate D-ribonucleotide = diphosphate + deamido-NAD+
   enzyme: nicotinamide-nucleotide adenylyltransferase (EC 2.7.7.1) [Homo sapiens NMNAT1, NMNAT2, NMNAT3; Mus musculus Nmnat1, Nmnat2, Nmnat3; Saccharomyces cerevisiae S288C NMA1, NMA2, POF1; Escherichia coli K-12 nadR; Arabidopsis thaliana NMNAT]; nicotinate-nucleotide adenylyltransferase (EC 2.7.7.18) [Homo sapiens NMNAT1, NMNAT2, NMNAT3; Mus musculus Nmnat1, Nmnat2, Nmnat3; Saccharomyces cerevisiae S288C NMA1, NMA2; Escherichia coli K-12 nadD; Arabidopsis thaliana NMNAT; Bacillus subtilis subsp. subtilis str. 168 nadD]
   note: natural substrates
   ids: KEGG R03005; MetaCyc NICONUCADENYLYLTRAN-RXN; SABIO-RK 11646,2857; BRENDA BR47865
4. glycerone phosphate + iminosuccinate = pyridine-2,3-dicarboxylate + 2 H2O + phosphate
   enzyme: quinolinate synthase (EC 2.5.1.72) [Escherichia coli K-12 nadA; Arabidopsis thaliana QS; Bacillus subtilis subsp. subtilis str. 168 nadA]
   note: natural substrates
   ids: KEGG R04292; MetaCyc QUINOLINATE-SYNTHA-RXN; BRENDA BR48966
5. L-aspartate + fumarate = iminosuccinate + succinate
   enzyme: L-aspartate oxidase (EC 1.4.3.16) [Escherichia coli K-12 nadB; Arabidopsis thaliana AO; Bacillus subtilis subsp. subtilis str. 168 nadB];  (EC 1.5.98)
   note: A flavoprotein (FAD). L-Aspartate oxidase catalyses the first step in the de novo biosynthesis of NAD+ in some bacteria and archaea. |FRAME: OXYGEN-MOLECULE "Oxygen"| can be replaced by |FRAME: FUM| as electron acceptor, yielding |FRAME: SUC| |CITS: [11863440][12215812]|.  The ability of the enzyme to use both |FRAME: OXYGEN-MOLECULE| and |FRAME: FUM| in cofactor reoxidation enables it to function under both aerobic and anaerobic conditions |CITS:[ 11863440][12215812]|.  |FRAME: IMINOASPARTATE Iminosuccinate| can either be hydrolyzed to form |FRAME: OXALACETIC_ACID| and |FRAME: AMMONIA|, or can be used by |FRAME: EC-2.5.1.72|, in the production of |FRAME: QUINOLINATE|. The enzyme is a member of the succinate dehydrogenase/fumarate reductase family of enzymes |CITS:[11863440]|.; natural substrates
   ids: MetaCyc RXN-9772; BRENDA BS413426
6. ATP + deamido-NAD+ + NH3 = AMP + diphosphate + NAD+
   enzyme: NAD+ synthase (EC 6.3.1.5) [Escherichia coli K-12 nadE; Bacillus subtilis subsp. subtilis str. 168 nadE]; NAD+ synthase (glutamine-hydrolysing) (EC 6.3.5.1) [Homo sapiens NADSYN1; Mus musculus Nadsyn1; Saccharomyces cerevisiae S288C QNS1; Arabidopsis thaliana At1g55090]
   note: natural substrates
   ids: KEGG R00189; MetaCyc NAD-SYNTH-NH3-RXN; SABIO-RK 13688; BRENDA BR96
Gene names in square brackets are Swiss-Prot proteins with that EC number.